ModelSEED biochemistry: compounds

Tetrabenazine (cpd08044): formula C19H27NO3, charge 0, mass 317.0; SMILES COc1cc2c(cc1OC)C1CC(=O)C(CC(C)C)CN1CC2; InChIKey MKJIEFSOBYUXJB-UHFFFAOYSA-N; KEGG C11168
Sulfathiazole (cpd08045): formula C9H8N3O2S2, charge -1, mass 254.0; SMILES Nc1ccc(S(=O)(=O)[N-]c2nccs2)cc1; InChIKey NAOYTQXEYUKHJS-UHFFFAOYSA-N; synonyms Neostrepsan; Norsulfasol; Norsulfazole; KEGG C11169; MetaCyc CPD-11285
Sulbenicillin (cpd08046): formula C16H16N2O7S2, charge -2, mass 412.0; SMILES CC1(C)S[C@@H]2[C@H](NC(=O)C(c3ccccc3)S(=O)(=O)[O-])C(=O)N2[C@H]1C(=O)[O-]; InChIKey JETQIUPBHQNHNZ-OAYJICASSA-L; synonyms Kedacillin; Sulfocillin; Sulpelin; alpha-sulfobenzylpenicillin; kedacillin; sulfocillin; sulpelin; KEGG C11170; MetaCyc CPD-9219
Sodium deoxycholate (cpd08047): formula C24H39NaO4, charge 0, mass 23.0; SMILES C[C@H](CCC(=O)[O-])[C@H]1CC[C@H]2[C@@H]3CC[C@@H]4C[C@H](O)CC[C@]4(C)[C@H]3C[C@H](O)[C@]12C.[Na+]; InChIKey FHHPUSMSKHSNKW-SMOYURAASA-M; KEGG C11171
Rhodamine 6G (cpd08052): formula C28H31ClN2O3, charge 0, mass 35.0; SMILES CCNc1cc2[o+]c3cc(NCC)c(C)cc3c(-c3ccccc3C(=O)OCC)c2cc1C.[Cl-]; InChIKey XFKVYXCRNATCOO-UHFFFAOYSA-M; KEGG C11177; MetaCyc CPD-20901
Resazurin (cpd08053): formula C12H6NO4, charge -1, mass 229.0; SMILES O=c1ccc2[n+]([O-])c3ccc([O-])cc3oc-2c1; InChIKey PLXBWHJQWKZRKG-UHFFFAOYSA-M; KEGG C11178; MetaCyc CPD-22877
Pyronine (cpd08054): formula C17H19ClN2O, charge 0, mass 35.0; SMILES CN(C)c1ccc2cc3ccc(N(C)C)cc3[o+]c2c1.[Cl-]; InChIKey INCIMLINXXICKS-UHFFFAOYSA-M; synonyms Pyronine Y; KEGG C11179
Pyrimethanil (cpd08055): formula C12H13N3, charge 0, mass 199.0; SMILES Cc1cc(C)nc(Nc2ccccc2)n1; InChIKey ZLIBICFPKPWGIZ-UHFFFAOYSA-N; KEGG C11180
Proflavine (cpd08056): formula C13H12N3, charge 1, mass 210.0; SMILES Nc1ccc2cc3ccc(N)cc3[nH+]c2c1; InChIKey WDVSHHCDHLJJJR-UHFFFAOYSA-O; synonyms 3,6-diaminoacridine; proflavin; KEGG C11181; MetaCyc CPD-21022
Prochloraz (cpd08057): formula C15H16Cl3N3O2, charge 0, mass 375.0; SMILES CCCN(CCOc1c(Cl)cc(Cl)cc1Cl)C(=O)n1ccnc1; InChIKey TVLSRXXIMLFWEO-UHFFFAOYSA-N; KEGG C11182
PMEG (cpd08058): formula C8H11N5O5P, charge -1, mass 287.0; SMILES Nc1nc2c(ncn2CCOCP(=O)([O-])O)c(=O)[nH]1; InChIKey NZVORGQIEFTOQZ-UHFFFAOYSA-M; synonyms 9-((2-Phosphonylmethoxy)ethyl)guanine; KEGG C11184
Nuarimol (cpd08059): formula C17H12ClFN2O, charge 0, mass 314.0; SMILES OC(c1ccc(F)cc1)(c1cncnc1)c1ccccc1Cl; InChIKey SAPGTCDSBGMXCD-UHFFFAOYSA-N; KEGG C11185
Nonactin (cpd08060): formula C40H64O12, charge 0, mass 736.0; SMILES C[C@@H]1C[C@H]2CC[C@H](O2)[C@H](C)C(=O)O[C@@H](C)C[C@@H]2CC[C@@H](O2)[C@@H](C)C(=O)O[C@H](C)C[C@H]2CC[C@H](O2)[C@H](C)C(=O)O[C@@H](C)C[C@@H]2CC[C@@H](O2)[C@@H](C)C(=O)O1; InChIKey RMIXHJPMNBXMBU-QIIXEHPYSA-N; synonyms ammonium ionophore; KEGG C11186; MetaCyc CPD-25712
Neburon (cpd08061): formula C12H16Cl2N2O, charge 0, mass 274.0; SMILES CCCCN(C)C(=O)Nc1ccc(Cl)c(Cl)c1; InChIKey CCGPUGMWYLICGL-UHFFFAOYSA-N; synonyms Kloben; KEGG C11188
Hoe 33342 (cpd08062): formula C27H29N6O, charge 1, mass 452.0; SMILES CCOc1ccc(-c2nc3cc(-c4nc5cc(N6CC[NH+](C)CC6)ccc5[nH]4)ccc3[nH]2)cc1; InChIKey PRDFBSVERLRRMY-UHFFFAOYSA-O; synonyms 2'-(4-ETHOXYPHENYL)-5-(4-METHYL-1-PIPERAZINYL)-2,5'-BI-BENZIMIDAZOLE; 2'-(4-ethoxyphenyl)-5-(4-methyl-1-piperazinyl)-2,5'-bi-1H-benzimidazole; 2'-(p-ethoxyphenyl)-5-(4-methyl-1-piperazinyl)-2,5'-bibenzimidazole; Hoechst 33342; hoechst 33342; KEGG C11189; MetaCyc CPD0-1939
Rhodamine 123 (cpd08063): formula C21H17ClN2O3, charge 0, mass 35.0; SMILES COC(=O)c1ccccc1-c1c2ccc(N)cc2[o+]c2cc(N)ccc12.[Cl-]; InChIKey TUFFYSFVSYUHPA-UHFFFAOYSA-M; KEGG C11190
cis-(Z)-Flupenthixol (cpd08064): formula C23H26F3N2OS, charge 1, mass 434.0; SMILES OCC[NH+]1CCN(CC/C=C2/c3ccccc3Sc3ccc(C(F)(F)F)cc32)CC1; InChIKey NJMYODHXAKYRHW-DVZOWYKESA-O; KEGG C11191
Dexpropranolol (cpd08065): formula C16H22NO2, charge 1, mass 260.0; SMILES CC(C)[NH2+]C[C@@H](O)COc1cccc2ccccc12; InChIKey AQHHHDLHHXJYJD-CQSZACIVSA-O; synonyms R (+)-Propanolol; R-(+)-Propranolol; KEGG C11193
Morfamquat (cpd08066): formula C26H36Cl2N4O4, charge 0, mass 468.0; SMILES CC1COCC(C)N1C(=O)C[n+]1ccc(-c2cc[n+](CC(=O)N3C(C)COCC3C)cc2)cc1.[Cl-].[Cl-]; InChIKey LVPGGWVHPIAEMC-UHFFFAOYSA-L; synonyms Morfamquat dichloride; KEGG C11194
Mitoxantrone (cpd08067): formula C22H30N4O6, charge 2, mass 446.0; SMILES O=C1C=CC(=O)c2c1c(O)c1c(NCC[NH2+]CCO)ccc(NCC[NH2+]CCO)c1c2O; InChIKey BWGNRRGTNFKGQK-UHFFFAOYSA-P; KEGG C11195
Methomyl (cpd08068): formula C5H10N2O2S, charge 0, mass 162.0; SMILES CNC(=O)O/N=C(\C)SC; InChIKey UHXUZOCRWCRNSJ-QPJJXVBHSA-N; KEGG C11196
Melittin (cpd08069): formula C131H235N39O31, charge 6, mass 2849.0; SMILES CCC(C)C(NC(=O)C[NH3+])C(=O)NCC(=O)NC(C)C(=O)NC(C(=O)NC(CC(C)C)C(=O)NC(CCCC[NH3+])C(=O)NC(C(=O)NC(CC(C)C)C(=O)NC(C(=O)NC(C(=O)NCC(=O)NC(CC(C)C)C(=O)N1CCCC1C(=O)NC(C)C(=O)NC(CC(C)C)C(=O)NC(C(=O)NC(CO)C(=O)NC(Cc1c[nH]c2ccccc12)C(=O)NC(C(=O)NC(CCCC[NH3+])C(=O)NC(CCCNC(N)=[NH2+])C(=O)NC(CCCC[NH3+])C(=O)NC(CCCNC(N)=[NH2+])C(=O)NC(CCC(N)=O)C(=O)NC(CCC(N)=O)C(N)=O)C(C)CC)C(C)CC)C(C)O)C(C)O)C(C)C)C(C)C; InChIKey VDXZNPDIRNWWCW-UHFFFAOYSA-T; synonyms Melitten; KEGG C11198
HR 810 (cpd08070): formula C22H22N6O5S2, charge 0, mass 514.0; SMILES CO/N=C(\C(=O)N[C@@H]1C(=O)N2C(C(=O)[O-])=C(C[n+]3cccc4c3CCC4)CS[C@H]12)c1csc(N)n1; InChIKey DKOQGJHPHLTOJR-WHRDSVKCSA-N; synonyms Cefpirome; KEGG C11199
Lenacil (cpd08071): formula C13H18N2O2, charge 0, mass 234.0; SMILES O=c1[nH]c2c(c(=O)n1C1CCCCC1)CCC2; InChIKey ZTMKADLOSYKWCA-UHFFFAOYSA-N; KEGG C11200
Isometamidium chloride (cpd08072): formula C28H27ClN7, charge 1, mass 35.0; SMILES CC[n+]1c(-c2ccccc2)c2cc(N=NNc3cccc(C(N)=[NH2+])c3)ccc2c2ccc(N)cc21.[Cl-]; InChIKey QNZJTSGALAVCLH-UHFFFAOYSA-O; KEGG C11201
Cefclidin (cpd08073): formula C21H25N8O6S2, charge -1, mass 550.0; SMILES CO/N=C(\C(=O)N[C@@H]1C(=O)N2C(C(=O)[O-])=C(C[N+]34CCC(C(=N)[O-])(CC3)CC4)CS[C@H]12)c1nsc(N)n1; InChIKey JUVHVMCKLDZLGN-TVNFHGJBSA-M; KEGG C11202
SCE 2787 (cpd08074): formula C19H17N9O5S2, charge 0, mass 515.0; SMILES CO/N=C(\C(=O)N[C@@H]1C(=O)N2C(C(=O)[O-])=C(C[n+]3ccn4ncccc43)CS[C@H]12)c1nsc(N)n1; InChIKey QDUIJCOKQCCXQY-WHJQOFBOSA-N; synonyms Cefozopran; KEGG C11203
p-Methylaminophenol sulfate (cpd08075): formula C14H18N2O6S, charge -2, mass 343.0; SMILES CNc1ccc(O)cc1.CNc1ccc(O)cc1.O=S(=O)([O-])[O-]; InChIKey ZVNPWFOVUDMGRP-UHFFFAOYSA-L; KEGG C11206
Fenapanil (cpd08076): formula C16H20N3, charge 1, mass 253.0; SMILES CCCCC(C#N)(Cn1cc[nH+]c1)c1ccccc1; InChIKey OQOULEWDDRNBSG-UHFFFAOYSA-O; synonyms Phenapronil; Sisthane; KEGG C11207
Rovrol (cpd08077): formula C13H13Cl2N3O3, charge 0, mass 329.0; SMILES CC(C)NC(=O)n1cc(O)n(-c2cc(Cl)cc(Cl)c2)c1=O; InChIKey RWJQYSGDSYIGMC-UHFFFAOYSA-N; synonyms Iprodione; Rovral; KEGG C11208
Cefoselis (cpd08078): formula C19H22N8O6S2, charge 0, mass 522.0; SMILES CO/N=C(\C(=O)N[C@@H]1C(=O)N2C(C(=O)[O-])=C(Cn3ccc(=[NH2+])n3CCO)CS[C@H]12)c1csc(N)n1; InChIKey ZINFAXPQMLDEEJ-GFVOIPPFSA-N; synonyms wincef; KEGG C11210; MetaCyc CPD-20701
NIK250 (cpd08079): formula C26H27N3O4S2, charge 0, mass 509.0; SMILES CC1=NC(C)=C(C(=O)OCc2ccncc2)C(C2=C(C)SCCS2)C1C(=O)OCc1ccncc1; InChIKey UESLQEVRXDEVAS-UHFFFAOYSA-N; KEGG C11212
Valspodar (cpd08080): formula C63H111N11O12, charge 0, mass 1213.0; SMILES C/C=C/C[C@@H](C)C(=O)[C@H]1C(=O)N[C@@H](C(C)C)C(=O)N(C)CC(=O)N(C)[C@@H](CC(C)C)C(=O)N[C@@H](C(C)C)C(=O)N(C)[C@@H](CC(C)C)C(=O)N[C@@H](C)C(=O)N[C@H](C)C(=O)N(C)[C@@H](CC(C)C)C(=O)N(C)[C@@H](CC(C)C)C(=O)N(C)[C@@H](C(C)C)C(=O)N1C; InChIKey YJDYDFNKCBANTM-QCWCSKBGSA-N; synonyms 3'-Keto-bmt(1)-val(2)-cyclosporin A; SDZ PSC 833; KEGG C11213
Thiocarbohydrazide (cpd08081): formula CH6N4S, charge 0, mass 106.0; SMILES NNC(=S)NN; InChIKey LJTFFORYSFGNCT-UHFFFAOYSA-N; synonyms 1,3-Diamino-2-thiourea; KEGG C11214
Zwittergent 3-14 (cpd08083): formula C19H41NO3S, charge 0, mass 363.0; SMILES CCCCCCCCCCCCCC[N+](C)(C)CCCS(=O)(=O)[O-]; InChIKey BHATUINFZWUDIX-UHFFFAOYSA-N; KEGG C11216
p-Fluorophenylalanine (cpd08084): formula C9H10FNO2, charge 0, mass 183.0; SMILES [NH3+]C(Cc1ccc(F)cc1)C(=O)[O-]; InChIKey XWHHYOYVRVGJJY-UHFFFAOYSA-N; synonyms DL-p-phenylalanine; KEGG C11217; MetaCyc CPD0-1900
Imazalil nitrate (cpd08086): formula C14H15Cl2N3O4, charge 0, mass 359.0; SMILES C=CCOC(Cn1cc[nH+]c1)c1ccc(Cl)cc1Cl.O=[N+]([O-])[O-]; InChIKey MPWYVPDJUQKMQQ-UHFFFAOYSA-O; KEGG C11219
FMLP OMe (cpd08087): formula C22H33N3O5S, charge 0, mass 451.0; SMILES COC(=O)[C@H](Cc1ccccc1)NC(=O)[C@H](CC(C)C)NC(=O)[C@H](CCSC)NC=O; InChIKey FTDSTRQDCPIBEG-FHWLQOOXSA-N; synonyms Formylmethionyl-leucyl-phenylalanine methyl ester; KEGG C11221
Geldanamycin (cpd08088): formula C29H40N2O9, charge 0, mass 560.0; SMILES COC1=C2C[C@@H](C)C[C@H](OC)[C@H](O)[C@@H](C)/C=C(\C)[C@H](OC(N)=O)[C@@H](OC)/C=C\C=C(/C)C(=O)NC(=CC1=O)C2=O; InChIKey QTQAWLPCGQOSGP-KSRBKZBZSA-N; KEGG C11222; MetaCyc CPD-21886
Ferbam (cpd08089): formula C9H18FeN3S6, charge 0, mass 56.0; SMILES CN(C)C(=S)[S-].CN(C)C(=S)[S-].CN(C)C(=S)[S-].[Fe+3]; InChIKey WHDGWKAJBYRJJL-UHFFFAOYSA-K; synonyms Ferric dimethyldithiocarbamate; KEGG C11223
Herbimycin (cpd08091): formula C30H42N2O9, charge 0, mass 574.0; SMILES CO[C@H]1[C@@H](OC)C[C@H](C)[C@@H](OC)C2=CC(=O)C=C(NC(=O)/C(C)=C/C=C\[C@H](OC)[C@@H](OC(N)=O)/C(C)=C/[C@@H]1C)C2=O; InChIKey MCAHMSDENAOJFZ-BVXDHVRPSA-N; synonyms Herbimycin A; KEGG C11225; MetaCyc CPD-21895
Fenarimol (cpd08092): formula C17H12Cl2N2O, charge 0, mass 330.0; SMILES OC(c1ccc(Cl)cc1)(c1cncnc1)c1ccccc1Cl; InChIKey NHOWDZOIZKMVAI-UHFFFAOYSA-N; KEGG C11226
Estramustine (cpd08094): formula C23H31Cl2NO3, charge 0, mass 439.0; SMILES C[C@]12CC[C@@H]3c4ccc(OC(=O)N(CCCl)CCCl)cc4CC[C@H]3[C@@H]1CC[C@@H]2O; InChIKey FRPJXPJMRWBBIH-RBRWEJTLSA-N; KEGG C11228
Epoxiconazole (cpd08095): formula C17H13ClFN3O, charge 0, mass 329.0; SMILES Fc1ccc([C@@]2(Cn3cncn3)O[C@@H]2c2ccccc2Cl)cc1; InChIKey ZMYFCFLJBGAQRS-IAGOWNOFSA-N; KEGG C11229
Epirubicin (cpd08096): formula C27H30NO11, charge 1, mass 544.0; SMILES COc1cccc2c(O)c3c(c(O)c12)C(=O)C1=C(C[C@@](O)(C(=O)CO)C[C@@H]1O[C@H]1C[C@H]([NH3+])[C@@H](O)[C@H](C)O1)C3=O; InChIKey XZTGINNGSQCYPR-VTZDEGQISA-O; KEGG C11230
Docetaxel (cpd08097): formula C43H53NO14, charge 0, mass 807.0; SMILES CC(=O)O[C@@]12CO[C@@H]1C[C@H](O)[C@@]1(C)C(=O)[C@H](O)C3=C(C)[C@@H](OC(=O)[C@H](O)[C@@H](NC(=O)OC(C)(C)C)c4ccccc4)C[C@@](O)([C@@H](OC(=O)c4ccccc4)[C@H]21)C3(C)C; InChIKey ZDZOTLJHXYCWBA-VCVYQWHSSA-N; synonyms Docetaxel anhydrous; KEGG C11231
Diphenylcarbazide (cpd08098): formula C13H14N4O, charge 0, mass 242.0; SMILES O=C(NNc1ccccc1)NNc1ccccc1; InChIKey KSPIHGBHKVISFI-UHFFFAOYSA-N; KEGG C11232
Dimethyl phthalate (cpd08099): formula C10H10O4, charge 0, mass 194.0; SMILES COC(=O)c1ccccc1C(=O)OC; InChIKey NIQCNGHVCWTJSM-UHFFFAOYSA-N; KEGG C11233
Difloxacin (cpd08100): formula C21H19F2N3O3, charge 0, mass 398.0; SMILES C[NH+]1CCN(c2cc3c(cc2F)c(=O)c(C(=O)[O-])cn3-c2ccc(F)cc2)CC1; InChIKey NOCJXYPHIIZEHN-UHFFFAOYSA-N; KEGG C11234
Diclobutrazol (cpd08101): formula C15H19Cl2N3O, charge 0, mass 327.0; SMILES CC(C)(C)C(O)C(Cc1ccc(Cl)cc1Cl)n1cncn1; InChIKey URDNHJIVMYZFRT-UHFFFAOYSA-N; KEGG C11235
Niguldipine (cpd08102): formula C36H40N3O6, charge 1, mass 609.0; SMILES COC(=O)C1=C(C)N=C(C)C(C(=O)OCCC[NH+]2CCC(c3ccccc3)(c3ccccc3)CC2)C1c1cccc([N+](=O)[O-])c1; InChIKey DCOAXFMVFWUZET-UHFFFAOYSA-O; synonyms Dexniguldipine; KEGG C11236
GF 109203X (cpd08104): formula C25H25N4O2, charge 1, mass 413.0; SMILES C[NH+](C)CCCn1cc(C2=C(c3c[nH]c4ccccc34)C(=O)NC2=O)c2ccccc21; InChIKey QMGUOJYZJKLOLH-UHFFFAOYSA-O; synonyms Bisindolylmaleimide I; KEGG C11238
MK 571 (cpd08105): formula C26H26ClN2O3S2, charge -1, mass 513.0; SMILES CN(C)C(=O)CCSC(SCCC(=O)[O-])c1cccc(/C=C/c2ccc3ccc(Cl)cc3n2)c1; InChIKey AXUZQJFHDNNPFG-UXBLZVDNSA-M; synonyms Verlukast; KEGG C11239
Rufloxacin (cpd08106): formula C17H18FN3O3S, charge 0, mass 362.0; SMILES C[NH+]1CCN(c2c(F)cc3c(=O)c(C(=O)[O-])cn4c3c2SCC4)CC1; InChIKey NJCJBUHJQLFDSW-UHFFFAOYSA-N; KEGG C11240